Pathway: glycerol degradation via glycerol kinase pathway
Organism: Alkaliphilus metalliredigens (strain QYMF)

Class: Polyol metabolism

Sub-pathway: sn-glycerol 3-phosphate from glycerol
Step 1 of 1: Glycerol kinase, gene glpK (Amet_0557), UniProt A6TKR6, EC 2.7.1.30
  glycerol + ATP = sn-glycerol 3-phosphate + ADP + H(+) [RHEA:21644]
  Regulation: Activated by phosphorylation and inhibited by fructose 1,6-bisphosphate (FBP).
  Function: Key enzyme in the regulation of glycerol uptake and metabolism. Catalyzes the phosphorylation of glycerol to yield sn-glycerol 3-phosphate.
  Evidence for the pathway: by sequence model
